EC 3.1.2.21: dodecanoyl-[acyl-carrier-protein] hydrolase

Reaction catalysed:
- dodecanoyl-[ACP] + H2O = dodecanoate + holo-[ACP] + H(+)
Other names: dodecanoyl-acyl-carrier-protein hydrolase; dodecyl-[acyl-carrier protein] hydrolase; lauryl-[acyl-carrier protein] hydrolase
Comments:
- Acts on the acyl-carrier protein thioester of C12 and, with a much lower activity, C14 fatty acids.
- The derivative of oleic acid is hydrolyzed very slowly.
Class: Hydrolases (EC 3.-.-.-) > Acting on ester bonds (EC 3.1.-.-) > Thiolester hydrolases (EC 3.1.2.-)
Rhea reactions: dodecanoyl-[ACP] + H2O = dodecanoate + holo-[ACP] + H(+) (RHEA:30119)

Swiss-Prot proteins (2 in 2 organisms):
- Cinnamomum camphora (Camphor tree) (Laurus camphora): FATB1 (Q39473)
- Umbellularia californica (California bay laurel) (Tetranthera californica): FATB1 (Q41635)
